Disease: Congenital myelofibrosis with anemia, neutropenia, developmental delay, and ocular abnormalities
KEGG disease H02835
Category: Hematologic disease

Congenital myelofibrosis with anemia, neutropenia, developmental delay, and ocular abnormalities (MFANDO) is a rare syndromic congenital myelofibrosis caused by mutations in RBSN. RBSN encodes rabenosyn, a conserved endosomal protein necessary for regulating internalized cargo.

Genes
- RBSN (rabenosyn, RAB effector)

Classification
- Human diseases in ICD-11 classification > 02 Neoplasms > Neoplasms of haematopoietic or lymphoid tissues > Myelodysplastic syndromes > 2A3Y  Other specified myelodysplastic syndromes

Cross-references
- ICD-11: 2A3Y
- OMIM: 620939

References
- Magoulas PL et al. Syndromic congenital myelofibrosis associated with a loss-of-function variant in RBSN. Blood 132:658-662 (2018) doi:10.1182/blood-2017-12-824433
- Kupfer GM. Endosome trafficking: blood and more. Blood 132:557-558 (2018) doi:10.1182/blood-2018-06-854968
